lypd6 (ZFIN:ZDB-GENE-040912-117)
Organism: Danio rerio
Type: Gene Ontology causal activity model

Annotated activities:
- lypd6 acts causally upstream of or within regulation of Wnt signaling pathway (part of dorsal/ventral axis specification) [genetic interaction, mutant phenotype: PMID 23987510]
- lypd6 acts causally upstream of or within Spemann organizer formation [genetic interaction: PMID 23987510]
- lypd6 acts causally upstream of or within positive regulation of canonical Wnt signaling pathway [genetic interaction: PMID 23987510]
- lypd6 acts causally upstream of or within regulation of canonical Wnt signaling pathway (part of anterior/posterior pattern specification (input neural plate)) [mutant phenotype: PMID 23987510]
Other statements:
- lypd6 (located in plasma membrane) [direct assay: PMID 23987510]